Organism: Homo sapiens
Source: UniProt tissue, tissue

Members (3):
CDX1, KLRB1, KRT20

Category: Intestinal epithelium